ripretinib
Mus musculus, Comparative Toxicogenomics Database, MeSH C000707850

Ripretinib results in increased expression of mRNA:
- Bnip3, Bnip3l, Fundc1, Ppargc1a, Sqstm1 (PMID 36933644)

Ripretinib results in increased expression of protein:
- Prkn, Sod2, Tbx2 (PMID 36933644)

Ripretinib results in decreased expression of mRNA:
- Nrf1, Vdac1 (PMID 36933644)

Ripretinib results in decreased expression of protein:
- Nrf1, Vdac1 (PMID 36933644)

Ripretinib affects the localization of protein:
- Ppargc1a (PMID 36933644)

Interactions in context:
- ripretinib results in increased expression of and results in increased lipidation of MAP1LC3B protein (PMID 36933644)

Effects on cell and tissue processes:
- ripretinib affects ATP metabolic process, in Muscle Fibers, Skeletal, Cell Line, Intracellular Space (PMID 36933644)
- [ripretinib affects ATP metabolic process] which results in decreased abundance of Adenosine Triphosphate, in Muscle Fibers, Skeletal, Cell Line, Intracellular Space (PMID 36933644)
- ripretinib results in decreased cellular metabolic process, in Muscle Fibers, Skeletal, Cell Line (PMID 36933644)
- ripretinib results in decreased cytochrome-c oxidase activity, in Muscle Fibers, Skeletal, Cell Line, Mitochondria (PMID 36933644)
- ripretinib results in decreased mitochondrial DNA replication, in Muscle Fibers, Skeletal, Cell Line, Mitochondria (PMID 36933644)
- ripretinib affects mitochondrion organization, in Muscle Fibers, Skeletal, Cell Line, Mitochondria (PMID 36933644)
- ripretinib results in decreased proton-transporting ATPase activity, rotational mechanism, in Muscle Fibers, Skeletal, Cell Line, Mitochondria (PMID 36933644)
- ripretinib affects reactive oxygen species metabolic process, in Muscle Fibers, Skeletal, Cell Line, Mitochondria (PMID 36933644)
- [ripretinib affects reactive oxygen species metabolic process] which results in increased abundance of Reactive Oxygen Species, in Muscle Fibers, Skeletal, Cell Line, Mitochondria (PMID 36933644)
- ripretinib affects regulation of mitochondrial membrane potential, in Muscle Fibers, Skeletal, Cell Line, Mitochondria (PMID 36933644)
- ripretinib results in decreased succinate dehydrogenase (ubiquinone) activity, in Muscle Fibers, Skeletal, Cell Line, Mitochondria (PMID 36933644)
